Pathway: L-isoleucine biosynthesis
Organism: Desulforamulus reducens (strain ATCC BAA-1160 / DSM 100696 / MI-1) (Desulfotomaculum reducens)

Class: Amino-acid biosynthesis

Sub-pathway: L-isoleucine from 2-oxobutanoate
Step 2 of 4: Ketol-acid reductoisomerase (NADP(+)), gene ilvC (Dred_0283), UniProt A4J179, EC 1.1.1.86
  (2R)-2,3-dihydroxy-3-methylbutanoate + NADP(+) = (2S)-2-acetolactate + NADPH + H(+) [RHEA:22068]
  (2R,3R)-2,3-dihydroxy-3-methylpentanoate + NADP(+) = (S)-2-ethyl-2-hydroxy-3-oxobutanoate + NADPH + H(+) [RHEA:13493]
  Cofactors: Mg(2+)
  Function: Involved in the biosynthesis of branched-chain amino acids (BCAA). Catalyzes an alkyl-migration followed by a ketol-acid reduction of (S)-2-acetolactate (S2AL) to yield (R)-2,3-dihydroxy-isovalerate. In the isomerase reaction, S2AL is rearranged via a Mg-dependent methyl migration to produce 3-hydroxy-3-methyl-2-ketobutyrate (HMKB). In the reductase reaction, this 2-ketoacid undergoes a metal-dependent reduction by NADPH to yield (R)-2,3-dihydroxy-isovalerate.
  Evidence for the pathway: by sequence model
